# Deafness, Y-linked
KEGG disease H02336
Category: Nervous system disease

Hearing loss is the most common sensory disorder in humans. Hereditary hearing loss (HHL) contributes to more than 60% of deafness cases, with autosomal dominant, recessive, and X-linked forms. Although Y-linked deafness is unusual and extremely rare, missense mutations in the TBL1Y gene has been found in families affected by HHL.

[Genes]
- (DFNY2) TBL1Y (transducin beta like 1 Y-linked)

[Pathways]
- Wnt signaling pathway (hsa04310)

[Classification]
- Human diseases in ICD-11 classification > 10 Diseases of the ear or mastoid process > Disorders with hearing impairment > AB50  Congenital hearing impairment

[Cross-references]
- ICD-11: AB50
- MeSH: D006319
- OMIM: 400043 400047

[References]
- Di Stazio M et al. TBL1Y: a new gene involved in syndromic hearing loss. Eur J Hum Genet 27:466-474 (2019) doi:10.1038/s41431-018-0282-4
